Pathway figure: Schematic model illustrating the endothelial‐protective mechanism of MLB and its translational potential in targeted delivery and in vivo detection
Paper: Targeting the GPX4–FUNDC1 Interaction with Magnesium Lithospermate B Attenuates Sepsis‐Associated Lung Injury. Zhixi Li, et al. Adv Sci (Weinh). 2026 Apr;13(20). PMC13067869, F11
Text mining of the figure suggests these Homo sapiens genes: MICE, CIT, GPX4, FUNDC1

Caption: Schematic model illustrating the endothelial‐protective mechanism of MLB and its translational potential in targeted delivery and in vivo detection. MLB interacts with GPX4 to prevent its association with FUNDC1, thereby inhibiting GPX4 degradation through the mitophagy pathway. This dissociation enables FUNDC1 to recruit LC3 and restore mitophagic flux, reducing ROS accumulation in endothelial cells. The alleviation of oxidative stress relieves ROS‐mediated transcriptional repression of GPX4, resulting in increased GPX4 expression and mitigation of ferroptosis. For targeted delivery, MLB was encapsulated into ADSC‐EVs and further functionalized with Cy5.5‐labeled DPP to generate MLB@PBP‐ADSC‐EVs, enabling endothelial‐specific delivery in septic lungs. In parallel, SERS substrates based on Ag@CIT nanostructures were developed to detect MLB in biofluids and tissues with high sensitivity. These findings collectively highlight the therapeutic mechanism of MLB in SALI and support its translational application via targeted delivery and label‐free molecular detection
